HBP regulates multiple proteins in cancer cells via OGT
Fueling the fire: emerging role of the hexosamine biosynthetic pathway in cancer. Neha M. Akella, et al. BMC Biol. 2019;17:52. PMC6610925, F4

The HBP regulates multiple proteins in cancer cells via OGT. Increased glucose uptake increases HBP flux, leading to elevated UDP-GlcNAc levels and increased O-GlcNAcylation via enzymatic activity of O-GlcNAc transferase (OGT) that can positively (green) or negatively (red) regulate protein function. Increased HBP flux reduces AMPK activity and its phosphorylation of SREBP1, thus regulating lipid biogenesis. AMPK can phosphorylate GFAT and reduce HBP flux (in normal cells). O-GlcNAc modifications of transcription factors c-myc, YAP, and NF-kB result in their activation, which promotes tumorigenesis by activation of glycolytic, fatty acid synthesis, and stress survival genes while blocking expression of apoptotic genes. Elevated O-GlcNAcylation disrupts the interaction between HIF-1and von Hippel-Lindau protein (pVHL), resulting in activation of HIF-1, which upregulates GLUT1 levels and glycolytic enzymes, and increases stress survival. SNAIL O-GlcNAc modification leads to reduced levels of E-cadherin, which can be N-glycosylated upon elevated UDP-GlcNAc levels promoting EMT activation and invasive properties. The addition of a GlcNAc (G) moiety inhibits PFK1 activity, increasing flux into the PPP. Fumarase (FH) interaction with ATF2 is blocked upon its O-GlcNAc modification, resulting in failure to activate cell arrest. O-GlcNAcylation of FOXO3 and H2AX can block their function and contribute to cell growth and block DNA repair, respectively. O-GlcNAcylation of RRMI can destabilize the ribonucleotide reductase complex and cause replication stress and DNA damage

Text mining of the figure suggests these Homo sapiens genes: CDH1, OGT, FH, MTOR, ATF2, H2AX, FOXO3
Text mining of the figure suggests these Mus musculus genes: Cdh1, Ogt, fh, Mtor, oh, Atf2, H2ax, Myc, Foxo3
